Selected pathways are targeted by selected compounds
α-Glucosidase Inhibition-Guided Network Pharmacology and Molecular Docking Reveal the Antidiabetic Potential of Cichorium intybus as a Functional Food. Abdul Bari Shah, et al. Int J Mol Sci. 2025 Oct;26(19). PMC12525158, F8

The selected pathways are targeted by selected compounds. The target genes are highlighted in red. The FDR cutoff value was 0.05. (A) Type 2 diabetes mellitus; (B) AGE–RAGE signaling pathway in diabetic complications; (C) insulin signaling pathway; (D) insulin resistance pathway
